One subsystem of Recon3D, a genome-scale metabolic model of Homo sapiens: 211 reactions and 16 genes.

1. 11-deoxycortisol intracellular transport
   11docrtsl c [cytosol] ⇌ 11docrtsl c [endoplasmic reticulum]

2. Glucuronidated compound transport
   5alpha-Dihydrotestosterone glucuronide [cytosol] ⇌ 5alpha-Dihydrotestosterone glucuronide [endoplasmic reticulum]

3. Cholesterol precursor intracellular transport
   Cholesta-5,7-dien-3beta-ol [endoplasmic reticulum] ⇌ Cholesta-5,7-dien-3beta-ol [cytosol]

4. Acetaldehyde reversible transport (ER)
   Acetaldehyde [endoplasmic reticulum] ⇌ Acetaldehyde [cytosol]

5. Acetyl-coa transport
   Acetyl-CoA [cytosol] ⇌ Acetyl-CoA [endoplasmic reticulum]
   Genes: SLC33A1

6. S-Adenosyl-L-methionine intracellular diffusion
   S-Adenosyl-L-methionine [cytosol] ⇌ S-Adenosyl-L-methionine [endoplasmic reticulum]

7. Glucuronidated compound transport (ER)
   Androsterone glucuronide [cytosol] ⇌ Androsterone glucuronide [endoplasmic reticulum]

8. Androsterone intracellular transport
   Andrstrn c [endoplasmic reticulum] ⇌ Andrstrn c [cytosol]

9. ADP/ATP transporter, endoplasmic reticulum, EC 2.7.4.6
   ADP [endoplasmic reticulum] + ATP [cytosol] ⇌ ADP [cytosol] + ATP [endoplasmic reticulum]

10. Benzene transporter, endoplasmic reticulum
   Benzoate [cytosol] ⇌ Benzoate [endoplasmic reticulum]

11. Ceramide transport protein
   Ceramide (homo sapiens) [cytosol] ⇌ Ceramide (homo sapiens) [endoplasmic reticulum]
   Genes: CERT1

12. Ceramide transport protein
   Glucocerebroside (homo sapiens) [cytosol] ⇌ Glucocerebroside (homo sapiens) [endoplasmic reticulum]
   Genes: CERT1

13. Choline intracellular transport
   Choline [endoplasmic reticulum] ⇌ Choline [cytosol]

14. Cortisol intracellular transport
   Crtsl c [cytosol] ⇌ Crtsl c [endoplasmic reticulum]

15. Diacylglycerol ER export
   Diacylglycerol (homo sapiens) [endoplasmic reticulum] → Diacylglycerol (homo sapiens) [cytosol]

16. Dehydroepiandrosterone transport
   Dehydroepiandrosterone [endoplasmic reticulum] ⇌ Dehydroepiandrosterone [cytosol]

17. Xenobiotic transport
   Hydroxylated ebastine [endoplasmic reticulum] ⇌ Hydroxylated ebastine [cytosol]

18. Glucuronidated compound transport
   17beta-estradiol 3-glucosiduronic acid [cytosol] ⇌ 17beta-estradiol 3-glucosiduronic acid [endoplasmic reticulum]

19. Estriol intracellular transport
   Estriol c [endoplasmic reticulum] ⇌ Estriol c [cytosol]

20. Estrone intracellular transport
   Estrone cytosol [endoplasmic reticulum] ⇌ Estrone cytosol [cytosol]

21. FADH2 transporter, endoplasmic reticulum
   FADH2 [cytosol] → FADH2 [endoplasmic reticulum]

22. FAD transporter, endoplasmic reticulum
   FAD [endoplasmic reticulum] → FAD [cytosol]

23. FOR transporter, endoplasmic reticulum
   Formate [cytosol] ⇌ Formate [endoplasmic reticulum]

24. Glucosaminyl-acylphosphatidylinositol ER flippase
   Glucosaminyl-acylphosphatidylinositol [cytosol] → Glucosaminyl-acylphosphatidylinositol [endoplasmic reticulum]

25. Glucose transport, endoplasmic reticulum
   D-Glucose [cytosol] ⇌ D-Glucose [endoplasmic reticulum]

26. Gulonolactone endoplasmic reticular transport
   L-Gulono-1,4-lactone [cytosol] → L-Gulono-1,4-lactone [endoplasmic reticulum]

27. L-gulonate endoplasmic reticular export
   L-gulonate [endoplasmic reticulum] → L-gulonate [cytosol]

28. H2O endoplasmic reticulum transport
   H2O [cytosol] ⇌ H2O [endoplasmic reticulum]

29. Hydroxylated estrogen derivative transport
   4,17 dihydroxy estradiol [cytosol] ⇌ 4,17 dihydroxy estradiol [endoplasmic reticulum]

30. Leukotriene intracellular transport
   Leukotriene A4 cytosol [cytosol] ⇌ Leukotriene A4 cytosol [endoplasmic reticulum]

31. Leukotriene intracellular transport
   Leukotriene B4(1-) [cytosol] ⇌ Leukotriene B4(1-) [endoplasmic reticulum]

32. NADH transporter, endoplasmic reticulum
   NADH [cytosol] → NADH [endoplasmic reticulum]

33. NADPH transporter, endoplasmic reticulum
   NADPH [cytosol] → NADPH [endoplasmic reticulum]

34. NADP transporter, endoplasmic reticulum
   NADP+ [endoplasmic reticulum] → NADP+ [cytosol]

35. NAD transporter, endoplasmic reticulum
   NAD+ [endoplasmic reticulum] → NAD+ [cytosol]

36. O2  transport  endoplasmic reticulum
   O2 [cytosol] ⇌ O2 [endoplasmic reticulum]

37. Phosphatidate scramblase
   Phosphatidic acid (homo sapiens) [cytosol] ⇌ Phosphatidic acid (homo sapiens) [endoplasmic reticulum]

38. Phosphatidylcholine scramblase
   Phosphatidylcholine (homo sapiens) [cytosol] ⇌ Phosphatidylcholine (homo sapiens) [endoplasmic reticulum]

39. Phosphate transport, endoplasmic reticulum
   Phosphate [endoplasmic reticulum] ⇌ Phosphate [cytosol]
   Genes: SLC37A4

40. Diphosphate transporter, endoplasmic reticulum
   Diphosphate [cytosol] ⇌ Diphosphate [endoplasmic reticulum]

41. Pregnenolone intracellular transport
   Prgnlone c [cytosol] ⇌ Prgnlone c [endoplasmic reticulum]

42. Retinoyl glucuronide efflux (13-cis) from ER
   13-cis-retinoyl glucuronide [endoplasmic reticulum] → 13-cis-retinoyl glucuronide [cytosol]

43. Retinoyl glucuronide efflux (13-cis)
   13-cis-retinoyl glucuronide [cytosol] → 13-cis-retinoyl glucuronide [extracellular space]

44. Retinoyl glucuronide efflux from ER
   Retinoyl glucuronide [endoplasmic reticulum] → Retinoyl glucuronide [cytosol]

45. Retinoic acid transport in ER (13-cis)
   13-cis-retinoate [cytosol] → 13-cis-retinoate [endoplasmic reticulum]

46. Sphinganine 1 phosphate endoplasmic reticular transport
   Sphinganine 1 phosphate [cytosol] ⇌ Sphinganine 1 phosphate [endoplasmic reticulum]

47. Sphingosine intracellular transport
   Sphingosine cytosol [cytosol] ⇌ Sphingosine cytosol [endoplasmic reticulum]

48. Glucuronidated compound transport
   Testosterone 3-glucosiduronic acid [cytosol] ⇌ Testosterone 3-glucosiduronic acid [endoplasmic reticulum]

49. Testosterone intracellular transport
   Tststerone c [endoplasmic reticulum] ⇌ Tststerone c [cytosol]

50. Thromboxane A2 intracellular transport
   Thromboxane A2 [cytosol] ⇌ Thromboxane A2 [endoplasmic reticulum]

51. Lipid, flip-flop intracellular transport
   7alpha,12alpha-Dihydroxycholest-4-en-3-one [cytosol] ⇌ 7alpha,12alpha-Dihydroxycholest-4-en-3-one [endoplasmic reticulum]

52. 25 trihydroxy cholesterol transport
   7-alpha,25-Dihydroxycholesterol [endoplasmic reticulum] ⇌ 7-alpha,25-Dihydroxycholesterol [cytosol]

53. Free diffusion
   Alpha-D-Ribose 5-phosphate [cytosol] ⇌ Alpha-D-Ribose 5-phosphate [endoplasmic reticulum]

54. Free diffusion
   D-Ribulose 5-phosphate [cytosol] ⇌ D-Ribulose 5-phosphate [endoplasmic reticulum]

55. Postulated transport reaction
   UDPglucose [cytosol] ⇌ UDPglucose [endoplasmic reticulum]

56. UDP-Glc endoplasmic reticulum transport via CMP antiport
   UDPglucose [cytosol] + UMP [endoplasmic reticulum] ⇌ UDPglucose [endoplasmic reticulum] + UMP [cytosol]

57. UDP-Xyl endoplasmic reticular transport via CMP antiport
   UDP-D-xylose [cytosol] + UMP [endoplasmic reticulum] ⇌ UDP-D-xylose [endoplasmic reticulum] + UMP [cytosol]

58. UMP transport (ER)
   UMP [cytosol] ⇌ UMP [endoplasmic reticulum]

59. Drug/Metabolite Transporter (DMT) TCDB:2.A.7.12.7
   UDP-N-acetyl-D-glucosamine [cytosol] + UMP [endoplasmic reticulum] → UDP-N-acetyl-D-glucosamine [endoplasmic reticulum] + UMP [cytosol]
   Genes: SLC35A3

60. UDPGlcA endoplasmic reticulum transport via UMP antiport
   UDP-D-glucuronate [endoplasmic reticulum] + UMP [cytosol] ⇌ UDP-D-glucuronate [cytosol] + UMP [endoplasmic reticulum]
   Genes: SLC35D1

61. Utilized transport
   UDP-D-glucuronate [cytosol] ⇌ UDP-D-glucuronate [endoplasmic reticulum]

62. HMR 6385
   UDPgalactose [cytosol] + UMP [endoplasmic reticulum] → UDPgalactose [endoplasmic reticulum] + UMP [cytosol]
   Genes: SLC35A2

63. Postulated transport reaction
   N-Acetyl-D-glucosamine [cytosol] ⇌ N-Acetyl-D-glucosamine [endoplasmic reticulum]

64. Transport Reaction
   N-Acetyl-D-glucosamine [lysosome] ⇌ N-Acetyl-D-glucosamine [endoplasmic reticulum]

65. Transport Reaction
   Hexadecanoate (n-C16:0) [lysosome] → Hexadecanoate (n-C16:0) [endoplasmic reticulum]

66. Utilized transport
   L-Carnitine [endoplasmic reticulum] + Hexadecanoate (n-C16:0) [cytosol] ⇌ L-Carnitine [cytosol] + Hexadecanoate (n-C16:0) [endoplasmic reticulum]

67. Facilitated diffusion
   L-Carnitine [cytosol] + Linoleyl carnitine [endoplasmic reticulum] → L-Carnitine [endoplasmic reticulum] + Linoleyl carnitine [cytosol]

68. Utilized transport
   L-Carnitine [endoplasmic reticulum] + Octadecenoate (n-C18:1) [cytosol] ⇌ L-Carnitine [cytosol] + Octadecenoate (n-C18:1) [endoplasmic reticulum]

69. Utilized transport
   L-Carnitine [endoplasmic reticulum] + Stearidonic acid C18:4, n-3 [cytosol] ⇌ L-Carnitine [cytosol] + Stearidonic acid C18:4, n-3 [endoplasmic reticulum]

70. Utilized transport
   L-Carnitine [cytosol] + Gamma-linolenic acid [endoplasmic reticulum] → L-Carnitine [endoplasmic reticulum] + Gamma-linolenic acid [cytosol]

71. Utilized transport
   L-Carnitine [endoplasmic reticulum] + Hexadecenoate (n-C16:1) [cytosol] ⇌ L-Carnitine [cytosol] + Hexadecenoate (n-C16:1) [endoplasmic reticulum]

72. Utilized transport
   L-Carnitine [cytosol] + Dihomo-gamma-linolenic acid (n-6) [endoplasmic reticulum] → L-Carnitine [endoplasmic reticulum] + Dihomo-gamma-linolenic acid (n-6) [cytosol]

73. Carnitine O-Acetyltransferase
   CoA + Stearoylcarnitine ⇌ L-Carnitine + Stearoyl-CoA (n-C18:0CoA)  (endoplasmic reticulum)
   Genes: CRAT

74. Carnitine O-Acetyltransferase
   CoA + Octadecenoyl carnitine ⇌ L-Carnitine + Octadecenoyl-CoA (n-C18:1CoA)  (endoplasmic reticulum)
   Genes: CRAT

75. HMR 2851
   Docosanoylcarnitine [endoplasmic reticulum] + L-Carnitine [cytosol] ⇌ Docosanoylcarnitine [cytosol] + L-Carnitine [endoplasmic reticulum]
   Genes: SLC22A5

76. Carnitine O-Acetyltransferase
   Octadecatrienoylcarnitine + CoA ⇌ L-Carnitine + Alpha-Linolenoyl-CoA  (endoplasmic reticulum)
   Genes: CRAT

77. HMR 2861
   L-Carnitine [endoplasmic reticulum] + Stearidonyl carnitine [cytosol] ⇌ L-Carnitine [cytosol] + Stearidonyl carnitine [endoplasmic reticulum]
   Genes: SLC22A5

78. HMR 2865
   L-Carnitine [endoplasmic reticulum] + Timnodonyl carnitine [cytosol] ⇌ L-Carnitine [cytosol] + Timnodonyl carnitine [endoplasmic reticulum]
   Genes: SLC22A5

79. HMR 2884
   L-Carnitine [cytosol] + Gamma-linolenyl carnitine [endoplasmic reticulum] ⇌ L-Carnitine [endoplasmic reticulum] + Gamma-linolenyl carnitine [cytosol]
   Genes: SLC22A5

80. Carnitine O-Acetyltransferase
   CoA + Gamma-linolenyl carnitine ⇌ L-Carnitine + Gamma-linolenoyl-CoA  (endoplasmic reticulum)
   Genes: CRAT

81. HMR 2888
   L-Carnitine [cytosol] + Dihomo-gamma-linolenyl carnitine [endoplasmic reticulum] ⇌ L-Carnitine [endoplasmic reticulum] + Dihomo-gamma-linolenyl carnitine [cytosol]
   Genes: SLC22A5

82. Utilized transport
   Arachidonic acid [cytosol] + L-Carnitine [endoplasmic reticulum] ⇌ Arachidonic acid [endoplasmic reticulum] + L-Carnitine [cytosol]

83. Intracellular transport
   Arachidonic acid [cytosol] ⇌ Arachidonic acid [endoplasmic reticulum]

84. Utilized transport
   L-Carnitine [endoplasmic reticulum] + Linoleic acid (all cis C18:2) n-6 [cytosol] ⇌ L-Carnitine [cytosol] + Linoleic acid (all cis C18:2) n-6 [endoplasmic reticulum]

85. Utilized transport
   L-Carnitine [cytosol] + Alpha-Linolenic acid, C18:3, n-3 [endoplasmic reticulum] → L-Carnitine [endoplasmic reticulum] + Alpha-Linolenic acid, C18:3, n-3 [cytosol]

86. Active transport
   L-Carnitine [cytosol] ⇌ L-Carnitine [endoplasmic reticulum]

87. Mitochondrial Carrier (MC) TCDB:2.A.29.8.3
   O Acetylcarnitine [endoplasmic reticulum] + L-Carnitine [cytosol] ⇌ O Acetylcarnitine [cytosol] + L-Carnitine [endoplasmic reticulum]
   Genes: SLC25A20

88. Facilitated diffusion
   L-Carnitine [cytosol] + L-Palmitoylcarnitine [endoplasmic reticulum] ⇌ L-Carnitine [endoplasmic reticulum] + L-Palmitoylcarnitine [cytosol]

89. HMR 2817
   L-Carnitine [cytosol] + Stearoylcarnitine [endoplasmic reticulum] ⇌ L-Carnitine [endoplasmic reticulum] + Stearoylcarnitine [cytosol]
   Genes: SLC22A5

90. HMR 2821
   L-Carnitine [cytosol] + Octadecenoyl carnitine [endoplasmic reticulum] ⇌ L-Carnitine [endoplasmic reticulum] + Octadecenoyl carnitine [cytosol]
   Genes: SLC22A5

91. Carnitine O-Acetyltransferase
   Docosanoylcarnitine + CoA ⇌ L-Carnitine + Docosanoyl Coenzyme A  (endoplasmic reticulum)
   Genes: CRAT

92. HMR 2857
   Octadecatrienoylcarnitine [endoplasmic reticulum] + L-Carnitine [cytosol] ⇌ Octadecatrienoylcarnitine [cytosol] + L-Carnitine [endoplasmic reticulum]
   Genes: SLC22A5

93. Carnitine O-Acetyltransferase
   L-Carnitine + Stearidonyl coenzyme A ⇌ CoA + Stearidonyl carnitine  (endoplasmic reticulum)
   Genes: CRAT

94. Carnitine O-Acetyltransferase
   L-Carnitine + Timnodonyl coenzyme A ⇌ CoA + Timnodonyl carnitine  (endoplasmic reticulum)
   Genes: CRAT

95. Carnitine O-Acetyltransferase
   CoA + Dihomo-gamma-linolenyl carnitine ⇌ L-Carnitine + Dihomo-gamma-linolenyl coenzyme A  (endoplasmic reticulum)
   Genes: CRAT

96. Utilized transport
   Dihomo-gamma-linolenyl coenzyme A [cytosol] ⇌ Dihomo-gamma-linolenyl coenzyme A [endoplasmic reticulum]

97. Facilitated diffusion
   L-Carnitine [cytosol] + Hexadecenoyl carnitine [endoplasmic reticulum] → L-Carnitine [endoplasmic reticulum] + Hexadecenoyl carnitine [cytosol]

98. Utilized transport
   Gamma-linolenoyl-CoA [cytosol] ⇌ Gamma-linolenoyl-CoA [endoplasmic reticulum]

99. Transport of octadecenoyl coA into the enterocytes
   2 Octadecenoate (n-C18:1) [cytosol] ⇌ 2 Octadecenoate (n-C18:1) [endoplasmic reticulum]
   Genes: FABP1

100. Palmitate ER export
   Hexadecanoate (n-C16:0) [endoplasmic reticulum] → Hexadecanoate (n-C16:0) [cytosol]

101. Resistance-Nodulation-Cell Division (RND) TCDB:2.A.65.1.1
   Bilirubin cytosol [cytosol] + Sodium [cytosol] ⇌ Bilirubin cytosol [endoplasmic reticulum] + Sodium [endoplasmic reticulum]
   Genes: CP

102. Lipid, flip-flop intracellular transport
   Bilirubin cytosol [cytosol] ⇌ Bilirubin cytosol [endoplasmic reticulum]

103. Solute carrier family 27 (fatty acid transporter), member 5 TCDB:4.C.1.1.5 TCDB:4.C.1.1.8
   Stearidonic acid C18:4, n-3 [lysosome] → Stearidonic acid C18:4, n-3 [endoplasmic reticulum]
   Genes: SLC27A5

104. Postulated transport reaction
   Choloyl-CoA(4-) [endoplasmic reticulum] ⇌ Choloyl-CoA(4-) [cytosol]

105. Facilitated diffusion
   Chenodeoxycholate [cytosol] ⇌ Chenodeoxycholate [endoplasmic reticulum]

106. Transport reaction
   3alpha,7alpha,12alpha-Trihydroxy-5beta-cholestanoate [cytosol] → 3alpha,7alpha,12alpha-Trihydroxy-5beta-cholestanoate [endoplasmic reticulum]

107. Vesicular Transport
   Chsterol c [lysosome] ⇌ Chsterol c [endoplasmic reticulum]

108. Transport of cholesterol into the cytosol
   Chsterol c [endoplasmic reticulum] ⇌ Chsterol c [cytosol]

109. Glucose 6-phosphate, inorganic phosphate antiport, endoplasmic reticular transport
   D-Glucose 6-phosphate [cytosol] + Phosphate [endoplasmic reticulum] → D-Glucose 6-phosphate [endoplasmic reticulum] + Phosphate [cytosol]
   Genes: SLC37A4

110. Glucose 6 phosphate endoplasmic reticular transport via diffusion
   D-Glucose 6-phosphate [cytosol] ⇌ D-Glucose 6-phosphate [endoplasmic reticulum]
   Genes: SLC37A4

111. ATP-binding Cassette (ABC) TCDB:3.A.1.208.8
   2-[(4R)-4-[(1S,2S,5R,7R,10R,11S,14R,15R)-2,15-dimethyl-5-(sulfonatooxy)tetracyclo[8.7.0.0^{2,7}.0^{11,15}]heptadecan-14-yl]pentanamido]ethane-1-sulfonate [cytosol] + ATP [cytosol] + H2O [cytosol] → 2-[(4R)-4-[(1S,2S,5R,7R,10R,11S,14R,15R)-2,15-dimethyl-5-(sulfonatooxy)tetracyclo[8.7.0.0^{2,7}.0^{11,15}]heptadecan-14-yl]pentanamido]ethane-1-sulfonate [extracellular space] + ADP [cytosol] + H+ [cytosol] + Phosphate [cytosol]
   Genes: ABCC1

112. Utilized transport
   Sodium [cytosol] + Phosphate [cytosol] ⇌ Sodium [endoplasmic reticulum] + Phosphate [endoplasmic reticulum]

113. Transport of 5-HPETE into the enterocytes
   2 5-Hydroperoxy-6-trans-8,11,14-cis-eicosatetraenoate [cytosol] ⇌ 2 5-Hydroperoxy-6-trans-8,11,14-cis-eicosatetraenoate [endoplasmic reticulum]
   Genes: FABP1

114. Transport of Farnesyl diphosphate into the endoplasmic reticulum
   Farnesyl diphosphate [cytosol] ⇌ Farnesyl diphosphate [endoplasmic reticulum]

115. Transport of Lithocholate, Intracellular
   Lithocholate [endoplasmic reticulum] ⇌ Lithocholate [cytosol]

116. Transport of 5Alpha-Androstane-3, 17-Dione, Endoplasmatic Reticulum
   5alpha-androstane-3,17-dione [endoplasmic reticulum] + ATP [cytosol] + H2O [cytosol] → ADP [cytosol] + 5alpha-androstane-3,17-dione [cytosol] + H+ [cytosol] + Phosphate [cytosol]

117. Transport of Cholesterol-Ester-Palm, Endoplasmatic Reticulum, within Lipoproteins
   Cholesterol-ester-palm [endoplasmic reticulum] → Cholesterol-ester-palm [cytosol]

118. Transport of Desmosterol, Endoplasmatic Reticulum, within Lipoproteins
   Desmosterol; 3beta-cholesta-5,24-dien-3-ol [endoplasmic reticulum] → Desmosterol; 3beta-cholesta-5,24-dien-3-ol [cytosol]

119. Transport of 15(R)-HEPE, Endoplasmatic Reticulum, Active Transport
   15(R)-HEPE [endoplasmic reticulum] + ATP [endoplasmic reticulum] + H2O [endoplasmic reticulum] → 15(R)-HEPE [cytosol] + ADP [endoplasmic reticulum] + H+ [endoplasmic reticulum] + Phosphate [endoplasmic reticulum]

120. Transport of 12 Hydroxy Arachidonic Acid, Endoplasmatic Reticulum, Active Transport
   12 hydroxy arachidonic acid [endoplasmic reticulum] + ATP [endoplasmic reticulum] + H2O [endoplasmic reticulum] → 12 hydroxy arachidonic acid [cytosol] + ADP [endoplasmic reticulum] + H+ [endoplasmic reticulum] + Phosphate [endoplasmic reticulum]

121. Transport of Cocaine, Endoplasmic Reticulum
   Cocaine [cytosol] ⇌ Cocaine [endoplasmic reticulum]

122. Transport of Lanosterol, Endoplasmic Reticulum
   Lanosterol [endoplasmic reticulum] → Lanosterol [cytosol]

123. Ammonia Er Transport, Diffusion
   Ammonium [cytosol] ⇌ Ammonium [endoplasmic reticulum]

124. HMR 0020
   Cholesterol ester (from FULLR2) [cytosol] ⇌ Cholesterol ester (from FULLR2) [endoplasmic reticulum]

125. UDPgalactose Transport, Endoplasmatic Reticulum
   UDPgalactose [cytosol] → UDPgalactose [endoplasmic reticulum]

126. Phytoceramide Transport, Endoplasmatic Reticulum
   Phytoceramide [cytosol] → Phytoceramide [endoplasmic reticulum]

127. Phytosphingosine Transport, from Er to Cytosol (Flippase?)
   Phytosphingosine [endoplasmic reticulum] → Phytosphingosine [cytosol]

128. Fatty Acid Intracellular Transport
   Rtotal c [cytosol] ⇌ Rtotal c [endoplasmic reticulum]

129. HMR 0966
   5(S)-HETE [cytosol] → 5(S)-HETE [endoplasmic reticulum]

130. HMR 1306
   Prostaglandin-g2 [cytosol] ⇌ Prostaglandin-g2 [endoplasmic reticulum]

131. HMR 1311
   Prostaglandin H2 [cytosol] ⇌ Prostaglandin H2 [endoplasmic reticulum]

132. HMR 1331
   Prostaglandin D2 [cytosol] ⇌ Prostaglandin D2 [endoplasmic reticulum]

133. Prostaglandin-Endoperoxide Synthase
   Prostaglandin G1 [cytosol] + 2 H+ [cytosol] ⇌ Prostaglandin H1 [cytosol] + H2O [endoplasmic reticulum]
   Genes: PTGS2 or PTGS1

134. 7Alpha-Hydroxycholest-4-En-3-One 12Alpha-Hydroxylase
   3alpha,7alpha,12alpha-Trihydroxy-5beta-cholestanoyl-CoA [cytosol] ⇌ 3alpha,7alpha,12alpha-Trihydroxy-5beta-cholestanoyl-CoA [endoplasmic reticulum]
   Genes: CYP8B1

135. HMR 0771
   Sphingomyelin (homo sapiens) [cytosol] ⇌ Sphingomyelin (homo sapiens) [endoplasmic reticulum]

136. HMR 2569
   Timnodonic acid C20:5, n-3 [cytosol] ⇌ Timnodonic acid C20:5, n-3 [endoplasmic reticulum]

137. HMR 7257
   Dolichol phosphate, human liver homolog [endoplasmic reticulum] → Dolichol phosphate, human liver homolog [cytosol]

138. HMR 6629
   All-trans-Retinol [cytosol] ⇌ All-trans-Retinol [endoplasmic reticulum]

139. HMR 7944
   Estrone 3-sulfate [cytosol] ⇌ Estrone 3-sulfate [endoplasmic reticulum]

140. HMR 9625
   1,2-Diacylglycerol-Ld-Pe-Pool [endoplasmic reticulum] → 1,2-Diacylglycerol-Ld-Pe-Pool [cytosol]

141. HMR 9626
   Sulfate [endoplasmic reticulum] ⇌ Sulfate [cytosol]

142. HMR 9628
   Oxidized glutathione [endoplasmic reticulum] ⇌ Oxidized glutathione [cytosol]

143. HMR 9631
   ({[(mannosyl),(phosphoethanolaminyl)]-dimannosyl},{phosphoethanolaminyl})-mannosyl-glucosaminyl-acylphosphatidylinositol-Protein (M4B) [endoplasmic reticulum] ⇌ ({[(mannosyl),(phosphoethanolaminyl)]-dimannosyl},{phosphoethanolaminyl})-mannosyl-glucosaminyl-acylphosphatidylinositol-Protein (M4B) [cytosol]

144. 11-deoxycorticosterone intracellular transport
   11-Deoxycorticosterone [cytosol] ⇌ 11-Deoxycorticosterone [endoplasmic reticulum]

145. 5 alpha dihydrotesterone intracellular transport
   5alpha-Dihydrotestosterone [endoplasmic reticulum] ⇌ 5alpha-Dihydrotestosterone [cytosol]

146. Hydroxylated testosterone transport
   6 beta hydroxy testosterone [cytosol] ⇌ 6 beta hydroxy testosterone [endoplasmic reticulum]

147. Glucuronidated compound transport
   Etiocholan-3alpha-ol-17-one 3-glucuronide [cytosol] ⇌ Etiocholan-3alpha-ol-17-one 3-glucuronide [endoplasmic reticulum]

148. S-Adenosyl-L-homocysteine intracellular diffusion
   S-Adenosyl-L-homocysteine [cytosol] ⇌ S-Adenosyl-L-homocysteine [endoplasmic reticulum]

149. AMP/ATP transporter, endoplasmic reticulum
   AMP [endoplasmic reticulum] + ATP [cytosol] ⇌ AMP [cytosol] + ATP [endoplasmic reticulum]

150. Glucuronidated compound transport
   Bilirubin monoglucuronide [cytosol] ⇌ Bilirubin monoglucuronide [endoplasmic reticulum]

151. Glucuronidated compound transport
   Bilirubin beta-diglucuronide [cytosol] ⇌ Bilirubin beta-diglucuronide [endoplasmic reticulum]

152. Carbamoyl phosphate transport, endoplasmic reticulum
   Carbamoyl phosphate [cytosol] + Phosphate [cytosol] + Diphosphate [cytosol] ⇌ Carbamoyl phosphate [endoplasmic reticulum] + Phosphate [endoplasmic reticulum] + Diphosphate [endoplasmic reticulum]

153. CO2 endoplasmic reticular transport via diffusion
   CO2 [cytosol] ⇌ CO2 [endoplasmic reticulum]

154. COA transporter, endoplasmic reticulum
   CoA [cytosol] ⇌ CoA [endoplasmic reticulum]

155. Xenobiotic transport
   Ebastine c [endoplasmic reticulum] ⇌ Ebastine c [cytosol]

156. Estradiol intracellular transport
   Estradiol c [endoplasmic reticulum] ⇌ Estradiol c [cytosol]

157. Glucuronidated compound transport
   16-Glucuronide-estriol [cytosol] ⇌ 16-Glucuronide-estriol [endoplasmic reticulum]

158. Glucuronidated compound transport
   Estrone 3-glucosiduronic acid [cytosol] ⇌ Estrone 3-glucosiduronic acid [endoplasmic reticulum]

159. Utilized transport
   Phosphate [endoplasmic reticulum] + Diphosphate [cytosol] ⇌ Phosphate [cytosol] + Diphosphate [endoplasmic reticulum]

160. Transport of Lysophosphatidylethanolamine
   2 Phosphatidylethanolamine (homo sapiens) [cytosol] ⇌ 2 Phosphatidylethanolamine (homo sapiens) [endoplasmic reticulum]
   Genes: FABP1

161. Phosphatidylethanolamine scramblase
   Phosphatidylethanolamine (homo sapiens) [cytosol] ⇌ Phosphatidylethanolamine (homo sapiens) [endoplasmic reticulum]

162. Transport of Palmitoyl Coenzyme A
   2 Palmitoyl-CoA (n-C16:0CoA) [cytosol] ⇌ 2 Palmitoyl-CoA (n-C16:0CoA) [endoplasmic reticulum]
   Genes: FABP1

163. Transport of W-Hydroxyl Arachidonic Acid, Intracellular
   ATP [endoplasmic reticulum] + H2O [endoplasmic reticulum] + W-hydroxyl arachidonic acid [endoplasmic reticulum] → ADP [endoplasmic reticulum] + H+ [endoplasmic reticulum] + Phosphate [endoplasmic reticulum] + W-hydroxyl arachidonic acid [cytosol]

164. Intracellular Transport of Cortisone
   Cortsn r [endoplasmic reticulum] ⇌ Cortsn r [cytosol]

165. Transport of Prostaglandin E2, Endoplasmatic Reticulum
   Prostaglandin E2 [endoplasmic reticulum] ⇌ Prostaglandin E2 [cytosol]

166. Transport of 5Alpha-Cholest-7-En-3Beta-Ol, Endoplasmatic Reticulum
   5alpha-Cholest-7-en-3beta-ol [cytosol] ⇌ 5alpha-Cholest-7-en-3beta-ol [endoplasmic reticulum]

167. Transport of Succinic Semialdehyde, Mitochondrial
   Ecgonine methyl ester [endoplasmic reticulum] ⇌ Ecgonine methyl ester [cytosol]

168. Transport of 18 Hydroxy Arachidonic Acid, Endoplasmatic Reticulum, Active Transport
   18 hydroxy arachidonic acid [endoplasmic reticulum] + ATP [endoplasmic reticulum] + H2O [endoplasmic reticulum] → 18 hydroxy arachidonic acid [cytosol] + ADP [endoplasmic reticulum] + H+ [endoplasmic reticulum] + Phosphate [endoplasmic reticulum]

169. Squalene endoplamic reticular transport
   Squalene [endoplasmic reticulum] → Squalene [cytosol]

170. Transport of 16Alpha-Hydroxydehydroepiandrosterone, Endoplasmatic Reticulum
   ATP [cytosol] + 16alpha-hydroxydehydroepiandrosterone [endoplasmic reticulum] + H2O [cytosol] → ADP [cytosol] + 16alpha-hydroxydehydroepiandrosterone [cytosol] + H+ [cytosol] + Phosphate [cytosol]

171. Transport of (24S)-24-Hydroxycholesterol, Endoplasmatic Reticulum, within Lipoproteins
   24-Hydroxycholesterol [endoplasmic reticulum] → 24-Hydroxycholesterol [cytosol]

172. Transport of 25-Hydroxycholesterol, Endoplasmatic Reticulum, within Lipoproteins
   25-Hydroxycholesterol [endoplasmic reticulum] → 25-Hydroxycholesterol [cytosol]

173. Omega Hydroxy Testosterone Transport
   W hydroxy testosterone; 19-Hydroxytestosterone [cytosol] ⇌ W hydroxy testosterone; 19-Hydroxytestosterone [endoplasmic reticulum]

174. Dihydroceramide Transport, Endoplasmatic Reticulum
   Dihydroceramide (homo sapiens) [cytosol] → Dihydroceramide (homo sapiens) [endoplasmic reticulum]

175. Galactocerebroside Intracellular Transport
   Galactocerebroside (homo sapiens) [cytosol] ⇌ Galactocerebroside (homo sapiens) [endoplasmic reticulum]

176. HMR 0467
   Phosphatidylinositol (homo sapiens) [cytosol] ⇌ Phosphatidylinositol (homo sapiens) [endoplasmic reticulum]

177. HMR 1316
   Thromboxane-b2 [cytosol] ⇌ Thromboxane-b2 [endoplasmic reticulum]

178. HMR 7947
   Pregnenolone sulfate [cytosol] ⇌ Pregnenolone sulfate [endoplasmic reticulum]

179. HMR 7949
   Cholesterol sulfate [cytosol] ⇌ Cholesterol sulfate [endoplasmic reticulum]

180. HMR 3953
   6-Phospho-D-gluconate [cytosol] ⇌ 6-Phospho-D-gluconate [endoplasmic reticulum]

181. HMR 9627
   Galactosyl glucosyl ceramide [endoplasmic reticulum] ⇌ Galactosyl glucosyl ceramide [cytosol]

182. HMR 9629
   Glycophosphatidylinositol (GPI) signal sequence (C-terminal peptide) [endoplasmic reticulum] ⇌ Glycophosphatidylinositol (GPI) signal sequence (C-terminal peptide) [cytosol]

183. HMR 9630
   M3Gacpail Prot Heparan Sulfate [endoplasmic reticulum] ⇌ M3Gacpail Prot Heparan Sulfate [cytosol]

184. HMR 9634
   Ethanolamine phosphate [endoplasmic reticulum] ⇌ Ethanolamine phosphate [cytosol]

185. D-glucurono-6,3-lactone transport, endoplasmic reticulum
   D-glucurono-6,3-lactone [cytosol] ⇌ D-glucurono-6,3-lactone [endoplasmic reticulum]

186. Glucuronate endoplasmic reticular transport
   D-Glucuronate [cytosol] → D-Glucuronate [endoplasmic reticulum]

187. Intracellular transport
   L-Glutamate [cytosol] ⇌ L-Glutamate [endoplasmic reticulum]

188. Glutathione transport via diffusion
   Reduced glutathione [cytosol] ⇌ Reduced glutathione [endoplasmic reticulum]

189. H transporter, endoplasmic reticulum
   H+ [cytosol] ⇌ H+ [endoplasmic reticulum]

190. Leukotriene intracellular transport
   Leukotriene D4 ER [cytosol] ⇌ Leukotriene D4 ER [endoplasmic reticulum]

191. Prostaglandin I2 transport (ER)
   Prostaglandin I2 [cytosol] ⇌ Prostaglandin I2 [endoplasmic reticulum]

192. Retinoic acid transport in ER
   Retinoate [cytosol] → Retinoate [endoplasmic reticulum]

193. Sphinganine intracellular transport
   Sphinganine [endoplasmic reticulum] ⇌ Sphinganine [cytosol]

194. Sphingosine-1-phosphate transport
   Sphingosine 1-phosphate [cytosol] ⇌ Sphingosine 1-phosphate [endoplasmic reticulum]

195. 24 trihydroxy cholesterol transport
   7-alpha,24(S)-Dihydroxycholesterol [endoplasmic reticulum] ⇌ 7-alpha,24(S)-Dihydroxycholesterol [cytosol]

196. 27 trihydroxy cholesterol transport
   7-alpha,27-Dihydroxycholesterol [endoplasmic reticulum] ⇌ 7-alpha,27-Dihydroxycholesterol [cytosol]

197. Transport reaction
   Myo-Inositol [cytosol] → Myo-Inositol [endoplasmic reticulum]

198. Postulated Transport Reaction
   CMP [cytosol] ⇌ CMP [endoplasmic reticulum]

199. Transport reaction
   Arachidonic acid [lysosome] → Arachidonic acid [endoplasmic reticulum]

200. Postulated transport reaction
   N-Acetyl-D-mannosamine [endoplasmic reticulum] → N-Acetyl-D-mannosamine [extracellular space]

201. Active transport
   Cholate c [cytosol] ⇌ Cholate c [endoplasmic reticulum]

202. Transport reaction
   3alpha,7alpha-Dihydroxy-5beta-cholestanate [cytosol] → 3alpha,7alpha-Dihydroxy-5beta-cholestanate [endoplasmic reticulum]

203. Transport reaction
   Chenodeoxycholoyl coenzyme a [endoplasmic reticulum] ⇌ Chenodeoxycholoyl coenzyme a [cytosol]

204. Vesicular transport
   CDPcholine [cytosol] ⇌ CDPcholine [endoplasmic reticulum]

205. Vesicular transport
   Hexadecenoate (n-C16:1) [lysosome] → Hexadecenoate (n-C16:1) [endoplasmic reticulum]

206. Transport reaction
   Linoleic coenzyme A [cytosol] ⇌ Linoleic coenzyme A [endoplasmic reticulum]

207. HMR 9716
   Deoxycholoyl-CoA [endoplasmic reticulum] ⇌ Deoxycholoyl-CoA [cytosol]

208. Transport of 3Alpha-Hydroxy-5Beta-Androstan-17-One, Endoplasmatic Reticulum
   3alpha-Hydroxy-5beta-androstan-17-one [endoplasmic reticulum] + ATP [cytosol] + H2O [cytosol] → ADP [cytosol] + 3alpha-Hydroxy-5beta-androstan-17-one [cytosol] + H+ [cytosol] + Phosphate [cytosol]

209. HMR 9177
   3alpha-Hydroxy-5beta-androstan-17-one [cytosol] ⇌ 3alpha-Hydroxy-5beta-androstan-17-one [endoplasmic reticulum]

210. Lipid, flip-flop intracellular transport
   7alpha-Hydroxycholest-4-en-3-one [cytosol] ⇌ 7alpha-Hydroxycholest-4-en-3-one [endoplasmic reticulum]

211. Active transport
   ATP [endoplasmic reticulum] + H2O [endoplasmic reticulum] + 7alpha-Hydroxycholest-4-en-3-one [endoplasmic reticulum] → ADP [endoplasmic reticulum] + H+ [endoplasmic reticulum] + Phosphate [endoplasmic reticulum] + 7alpha-Hydroxycholest-4-en-3-one [cytosol]

Subsystem: Transport, endoplasmic reticular